MNXR179914: R_Material_synthesis_c

Reaction: 1000 Materials (MNXM531702) = 5641 chloride (MNXM735978) + 20461 K(+) (MNXM95)
Not balanced or not checked.

The same reaction in each source database:
- ModelSEED rxn31597 (R_Material_synthesis_c): 5.641 Cl- + 20.461 K+ = Materials
